Category: slc15
Organism: Homo sapiens
Source: Surfaceome, functional category of intercellular communication
Parent category: transporter

Members (4):
1. SLC15A1, SLC15A2, SLC15A3, SLC15A4